Text mining of the figure suggests these Homo sapiens genes: EZH2, DNMT3A, TARBP2, AGO2, AGO1, HDAC1

Caption: Integration of microRNA and epigenetic regulation pathways. (A) MicroRNAs can regulate the expression of epigenetic modifier genes (such as EZH2 or MECP2) by post-transcriptional gene silencing. MicroRNAs are transcribed as long primary (pri-miRNA) transcripts and then sequentially processed to generate the mature miRNA species. The miRNA RNA induced silencing complex (miRISC, which includes AGO2, Dicer and TARBP2) loaded with a mature miRNA searches the cytoplasm for its cognate target (e.g. the EZH2 or MECP2 mRNA). Silencing of EZH2 or MECP2 expression leads to global alterations in the epigenome. (B) MicroRNA genes are frequently inactivated by epimutations in cancers. Therefore, epigenetic alterations can affect miRNA expression. Black lollipops indicate DNA methylation. (C) Endogenous miRNAs can induce transcriptional gene silencing of complementary target promoters. Pri-miRNAs are processed by the conventional miRNA processing pathway but the mature miRNA species is loaded into AGO1 instead of AGO2. AGO1 is the core component of the RNA Induced Transcriptional Silencing (RITS) complex which also includes HDAC1, SUV39H, EZH2 and DNMT3A. RITS is guided to a complementary promoter-associated RNA by its bound miRNA. Recruitment of RISC induces heterochromatin formation and promoter DNA methylation at the target promoter
Paper: Epigenetics and ncRNAs in Brain Function and Disease: Mechanisms and Prospects for Therapy. Miguel A. Varela, et al. Neurotherapeutics. 2013 Oct;10(4):621-631. PMC3805859, F1
Pathway figure: Integration of microRNA and epigenetic regulation pathways
